MYH9
Type: protein
Organism: Homo sapiens
Identifier: P35579
Protein name: Myosin-9

Curated causal relations that act on it:
SPC25 (Kinetochore protein Spc25) up-regulates the activity of MYH9 by binding.
  Evidence (PMID 39488790; Homo sapiens, Novikoff ascites tumor cell): This study demonstrates that SPC25 acts as a molecular scaffold, mediating SPC25/RIOK1/MYH9 complex formation and triggering the RIOK1‐mediated phosphorylation of MYH9 at Ser1943.Taken together, these results suggested that SPC25 increases MYH9 phosphorylation at Ser1943, enhancing the nuclear accumulation of MYH9 and consequently modulating the transcription of CTNNB1.

CSNK2A1 (Casein kinase II subunit alpha) up-regulates MYH9 by phosphorylation at Ser1943 (RKGAGDGsDEEVDGK).
  Evidence (PMID 17567956; Homo sapiens, breast cancer cell): In egf-stimulated cells, the myosin-iia heavy chain is phosphorylated on the casein kinase 2 site (s1943)
  Evidence (PMID 22123909; Homo sapiens): In egf-stimulated cells, the myosin-iia heavy chain is phosphorylated on the casein kinase 2 site (s1943)
  Evidence (PMID 18971378; Homo sapiens): In egf-stimulated cells, the myosin-iia heavy chain is phosphorylated on the casein kinase 2 site (s1943)
  Evidence (PMID 21316371; Homo sapiens, breast cancer cell): In egf-stimulated cells, the myosin-iia heavy chain is phosphorylated on the casein kinase 2 site (s1943)

RIOK1 (Serine/threonine-protein kinase RIO1) up-regulates the activity of MYH9 by phosphorylation at Ser1943 (RKGAGDGsDEEVDGK).
  Evidence (PMID 39488790; Homo sapiens, Novikoff hepatoma cell): This study demonstrates that SPC25 acts as a molecular scaffold, mediating SPC25/RIOK1/MYH9 complex formation and triggering the RIOK1‐mediated phosphorylation of MYH9 at Ser1943.Taken together, these results suggested that SPC25 increases MYH9 phosphorylation at Ser1943, enhancing the nuclear accumulation of MYH9 and consequently modulating the transcription of CTNNB1.

TFE3 (Transcription factor E3) increases the expression of MYH9 by transcriptional regulation (indirect).
  Evidence (PMID 11467950; Homo sapiens, HeLa cell): we have focused on element F of the NMHC-A gene. We have identified and characterized the factors which are capable of binding to element F. The basic helix_loop_helix leucine zipper (bHLH-LZ) proteins, TFEC-l and -s, which are alternatively spliced isoforms, TFE3, USF1, and USF2 have all been found to bind to element F with different binding activities and with different transcriptional activation potencies.

TFEC (Transcription factor EC) increases the expression of MYH9 by transcriptional regulation (indirect).
  Evidence (PMID 11467950; Homo sapiens, HeLa cell): we have focused on element F of the NMHC-A gene. We have identified and characterized the factors which are capable of binding to element F. The basic helix_loop_helix leucine zipper (bHLH-LZ) proteins, TFEC-l and -s, which are alternatively spliced isoforms, TFE3, USF1, and USF2 have all been found to bind to element F with different binding activities and with different transcriptional activation potencies.

USF1 (Upstream stimulatory factor 1) increases the expression of MYH9 by transcriptional regulation (indirect).
  Evidence (PMID 11467950; Homo sapiens, HeLa cell): we have focused on element F of the NMHC-A gene. We have identified and characterized the factors which are capable of binding to element F. The basic helix_loop_helix leucine zipper (bHLH-LZ) proteins, TFEC-l and -s, which are alternatively spliced isoforms, TFE3, USF1, and USF2 have all been found to bind to element F with different binding activities and with different transcriptional activation potencies.

USF2 (Upstream stimulatory factor 2) increases the expression of MYH9 by transcriptional regulation (indirect).
  Evidence (PMID 11467950; Homo sapiens, HeLa cell): we have focused on element F of the NMHC-A gene. We have identified and characterized the factors which are capable of binding to element F. The basic helix_loop_helix leucine zipper (bHLH-LZ) proteins, TFEC-l and -s, which are alternatively spliced isoforms, TFE3, USF1, and USF2 have all been found to bind to element F with different binding activities and with different transcriptional activation potencies.

DLC1 (Rho GTPase-activating protein 7) down-regulates the activity of MYH9 by binding; target modified by phosphorylation:Ser1943.
  Evidence (PMID 26977077; Homo sapiens, OC-3 cell): Our study has shown that Dlc1 interacts with non-muscle myosin heavy chain II-A (Myh9), plectin and spectrin proteins in different multiprotein complexes. Overexpression of Dlc1 led to increased phosphorylation of Myh9 protein and activation of Rac1 GTPase. Dlc1 interacts with phosphorylated Myh9 (Ser-1943). This association of Dlc1 with S1943 phosphorylated Myh9, suggests that Dlc1 may be involved in reduced Myh9 filament stability.

S100A4 (Protein S100-A4) down-regulates the activity of MYH9 by binding.
  Evidence (PMID 16707441; Mus musculus, MTC-1 cell): Our results show that S100A4 regulates cell polarization during directed motility by affecting the localization of protrusions through interactions with myosin-IIA, with S100A4 expressing cells displaying few side protrusions and extensive forward protrusions during chemotaxis compared with control cells. The mechanisms by which these antibodies and S100A4 increase protrusive activity and promote cellular motility are not well understood, but the observation that S100A4 can inhibit the actin-activated ATPase of myosin-IIA (34) suggests that S100A4 could function as a myosin-IIA inhibitor in vivo.